A human signalling or metabolic network element (an asterisk marks a variant)

## Definition
APOB* // LDLR

## Steps
1. APOB* has lost its interaction with LDLR.

## Variants
  338v1 (APOB*)  APOB mutation

## Genes
  APOB; apolipoprotein B (GeneID 338)
  LDLR; low density lipoprotein receptor (GeneID 3949)

The network described above: Mutation-caused aberrant APOB to vesicular uptake of lipoproteins
KEGG network element N00333, Homo sapiens
Type: Variant

## Network maps
  APOB-LDLR signaling (nt06320)

## Diseases
  Hyperlipidemia (H01635)
  Familial hypercholesterolemia (H00155)

## References
  Innerarity TL et al. Familial defective apolipoprotein B-100: low density lipoproteins with abnormal receptor binding. Proc Natl Acad Sci U S A 84:6919-23 (1987) PMID:3477815
  De Castro-Oros I et al. The genetic basis of familial hypercholesterolemia: inheritance, linkage, and mutations. Appl Clin Genet 3:53-64 (2010) doi:10.2147/TACG.S8285
  Ito MK and Watts GF. Challenges in the Diagnosis and Treatment of Homozygous Familial Hypercholesterolemia. Drugs 75:1715-24 (2015) doi:10.1007/s40265-015-0466-y
